Reaction class: C2b-C2c:*-S2a:N2b+R-N2b+R
KEGG reaction class RC02344 (atom-type changes at the reaction centre, the different atoms and the matched atoms)

## Substrate-product pairs
- Aliphatic aldoxime / S-Alkyl-thiohydroximate

## Reactions
- Aldoxime + NADPH + Oxygen + L-Cysteine + H+ <=> S-Alkyl-thiohydroximate + NADP+ + 2 H2O (R08685)
